Drug: Futermestotug (USAN/INN)
KEGG drug D13270

## Properties
- Formula: C6486H9990N1730O2014S44
- Exact mass: 145746.0193
- Mol weight: 145836.04
- Type: Peptide Monoclonal antibody
- Sequence: (Heavy chain) EVQLVESGGG LVQPGGSLRL SCAASGFTFS SYTMSWVRQA PGKGLEWVAT ISRGGGYTSY PDSVKGRFTI SRDNSKNTLY LQMNSLRAED TAVYYCARED YGSSYVHWFA YWGQGTLVTV SAASTKGPSV FPLAPSSKST SGGTAALGCL VKDYFPEPVT VSWNSGALTS GVHTFPAVLQ SSGLYSLSSV VTVPSSSLGT QTYICNVNHK PSNTKVDKKV EPKSCDKTHT CPPCPAPELL GGPSVFLFPP KPKDTLMISR TPEVTCVVVD VSHEDPEVKF NWYVDGVEVH NAKTKPREEQ YNSTYRVVSV LTVLHQDWLN GKEYKCKVSN KALPAPIEKT ISKAKGQPRE PQVYTLPPSR EEMTKNQVSL TCLVKGFYPS DIAVEWESNG QPENNYKTTP PVLDSDGSFF LYSKLTVDKS RWQQGNVFSC SVMHEALHNH YTQKSLSLSP GK (Light chain) DIQMTQSPSF LSASVGDRVT ITCRAGENIY SYLAWYQQKP GKAPKLLIYN ARTLAEGVPS RFSGSGSGTE FTLTISSLQP EDFATYYCQH HYGSPRTFGG GTKLEIKRTV AAPSVFIFPP SDEQLKSGTA SVVCLLNNFY PREAKVQWKV DNALQSGNSQ ESVTEQDSKD STYSLSSTLT LSKADYEKHK VYACEVTHQG LSSPVTKSFN RGEC (Disulfide bridge: H22-H96, H149-H205, H225-L214, H231-H'231, H234-H'234, H266-H326, H372-H430, H'22-H'96, H'149-H'205, H'225-L'214, H'266-H'326, H'372-H'430, L23-L88, L134-L194, L'23-L'88, L'134-L'194)

## Efficacy
- Antineoplastic, Immune checkpoint inhibitor, Anti-CTLA4 antibody

## Targets
- CTLA4 (CD152)

## Pathways of the targets
- Cell adhesion molecule (CAM) interaction (hsa04514)
- T cell receptor signaling pathway (hsa04660)

## Class
- Antineoplastic
- DG02938  Immune checkpoint inhibitor

## Classification
- Drug groups > Antineoplastic > DG02938  Immune checkpoint inhibitor
- Target-based classification of drugs > Cell surface molecules and ligands > Other cell surface molecules > Immune checkpoints > CTLA4 (CD152)

## Comment
- Treatment of solid tumors

## Cross-references
- CAS: 3014361-57-7
- PubChem: 527701173
